EC 2.8.4.5: tRNA (N(6)-L-threonylcarbamoyladenosine(37)-C(2))-methylthiotransferase

Other names: methylthio-threonylcarbamoyl-adenosine transferase B
Class: Transferases (EC 2.-.-.-) > Transferring sulfur-containing groups (EC 2.8.-.-) > Transferring alkylthio groups (EC 2.8.4.-)
Reaction catalysed:
- N(6)-L-threonylcarbamoyladenosine(37) in tRNA + (sulfur carrier)-SH + AH2 + 2 S-adenosyl-L-methionine = 2-methylsulfanyl-N(6)-L-threonylcarbamoyladenosine(37) in tRNA + (sulfur carrier)-H + 5'-deoxyadenosine + L-methionine + A + S-adenosyl-L-homocysteine + 2 H(+)
Rhea reactions: N(6)-L-threonylcarbamoyladenosine(37) in tRNA + (sulfur carrier)-SH + AH2 + 2 S-adenosyl-L-methionine = 2-methylsulfanyl-N(6)-L-threonylcarbamoyladenosine(37) in tRNA + (sulfur carrier)-H + 5'-deoxyadenosine + L-methionine + A + S-adenosyl-L-homocysteine + 2 H(+) (RHEA:37075)
Comments:
- The enzyme, which is a member of the S-adenosyl-L-methionine-dependent radical (radical AdoMet) enzymes superfamily, binds two [4Fe-4S] clusters as well as the transferred sulfur.
- The sulfur donor is believed to be one of the [4Fe-4S] clusters, which is sacrificed in the process, so that in vitro the reaction is a single turnover.
- The identity of the electron donor is not known.
Cofactors recorded on its proteins: [4Fe-4S] cluster (20)

Swiss-Prot proteins (20 in 20 organisms):
- Aquifex aeolicus (strain VF5): mtaB (O66772)
- Archaeoglobus fulgidus (strain ATCC 49558 / DSM 4304 / JCM 9628 / NBRC 100126 / VC-16): AF_1247 (O29021)
- Bacillus subtilis (strain 168): mtaB (P54462)
- Caenorhabditis elegans: Y92H12BL.1 (Q8MXQ7)
- Chlamydia pneumoniae (Chlamydophila pneumoniae): mtaB (Q9Z874)
- Danio rerio (Zebrafish) (Brachydanio rerio): cdkal1 (Q6PG34)
- Drosophila melanogaster (Fruit fly): CG6550 (Q7K4W1)
- Drosophila pseudoobscura pseudoobscura (Fruit fly): GA19679 (Q291H5)
- Homo sapiens (Human): CDKAL1 (Q5VV42)
- Malacoplasma iowae (Mycoplasma iowae): mtaB (Q49573)
- Methanocaldococcus jannaschii (strain ATCC 43067 / DSM 2661 / JAL-1 / JCM 10045 / NBRC 100440) (Methanococcus jannaschii): MJ0867 (Q58277)
- Methanothermobacter thermautotrophicus (strain ATCC 29096 / DSM 1053 / JCM 10044 / NBRC 100330 / Delta H) (Methanobacterium thermoautotrophicum): MTH_826 (O26914)
- Mus musculus (Mouse): Cdkal1 (Q91WE6)
- Pyrococcus abyssi (strain GE5 / Orsay): PYRAB17290 (Q9UXX9)
- Pyrococcus horikoshii (strain ATCC 700860 / DSM 12428 / JCM 9974 / NBRC 100139 / OT-3): PH1875 (O59545)
- Rickettsia prowazekii (strain Madrid E): mtaB (Q9ZDB6)
- Thermotoga maritima (strain ATCC 43589 / DSM 3109 / JCM 10099 / NBRC 100826 / MSB8): mtaB (Q9WZT7)
- Treponema pallidum (strain DSM 117211 / Nichols): mtaB (O83293)
- Xenopus laevis (African clawed frog): cdkal1 (Q6NS26)
- Xenopus tropicalis (Western clawed frog) (Silurana tropicalis): cdkal1 (Q6P4Y0)
